PRKD2 (protein kinase D2)
Homo sapiens, CollecTRI2

Regulator class: candidate transcription cofactor
Content: signed links from curated resources and from text mining of abstracts (ExTRI2); counts in brackets are statements of an increase or a decrease

Activated targets (20):
- AKT1 (AKT serine/threonine kinase 1): ExTRI2 (2 up, 0 down); PMID 37039152, 37730136, 36058761
- BCL6B (BCL6B transcription repressor): ExTRI2 (3 up, 0 down); PMID 23515950
- CA9 (carbonic anhydrase 9): ExTRI2; PMID 34742153
- CIB1 (calcium and integrin binding 1): ExTRI2; PMID 23503467
- CREB1 (cAMP responsive element binding protein 1): ExTRI2; PMID 37730136
- CXCL8 (C-X-C motif chemokine ligand 8): ExTRI2; PMID 16928771
- E2F1 (E2F transcription factor 1): ExTRI2 (2 up, 0 down); PMID 24463355
- FGFR1 (fibroblast growth factor receptor 1): ExTRI2; PMID 19001381
- FOS (Fos proto-oncogene, AP-1 transcription factor subunit): ExTRI2; PMID 17226786
- HIF1A (hypoxia inducible factor 1 subunit alpha): ExTRI2 (2 up, 0 down); PMID 25297628
- IFNAR1 (interferon alpha and beta receptor subunit 1): ExTRI2 (3 up, 0 down); PMID 21865166, 21173164
- IL2 (interleukin 2): ExTRI2; PMID 17077180, 23251465
- KDR (kinase insert domain receptor): ExTRI2; PMID 19001381
- MMP1 (matrix metallopeptidase 1): ExTRI2; PMID 23562655
- MMP9 (matrix metallopeptidase 9): ExTRI2; PMID 27209313
- PLAU (plasminogen activator, urokinase): ExTRI2; PMID 23562655
- PLAUR (plasminogen activator, urokinase receptor): ExTRI2; PMID 23562655
- RUNX2 (RUNX family transcription factor 2): ExTRI2; PMID 36740185
- SLC2A4 (solute carrier family 2 member 4): ExTRI2; PMID 36058761
- VEGFA (vascular endothelial growth factor A): ExTRI2; PMID 25297628

Repressed targets (7):
- CDKN1A (cyclin dependent kinase inhibitor 1A): ExTRI2; PMID 24463355
- CDKN2B (cyclin dependent kinase inhibitor 2B): ExTRI2; PMID 24463355
- DCTN6 (dynactin subunit 6): ExTRI2 (0 up, 2 down); PMID 24463355
- IRS1 (insulin receptor substrate 1): ExTRI2; PMID 36058761
- KIT (KIT proto-oncogene, receptor tyrosine kinase): ExTRI2; PMID 37616163
- SOD1 (superoxide dismutase 1): ExTRI2; PMID 26241492
- TP53 (tumor protein p53): ExTRI2; PMID 24463355

Targets with no sign in the literature, given a positive sign by the database's default rules (7):
- CHGA (chromogranin A): ExTRI2; PMID 18262756
- PTPA (protein phosphatase 2 phosphatase activator): ExTRI2; PMID 23251465
- MYC (MYC proto-oncogene, bHLH transcription factor): ExTRI2; PMID 30845378
- GOLPH3 (golgi phosphoprotein 3): ExTRI2; PMID 25218347
- CFL1 (cofilin 1): ExTRI2; PMID 24840177
- SSH1 (slingshot protein phosphatase 1): ExTRI2; PMID 24840177
- PAK4 (p21 (RAC1) activated kinase 4): ExTRI2; PMID 24840177
